MNXR149112: reaction in the MetaNetX namespace

Reaction: 4-(3-methylbut-2-enyl)-L-tryptophan (MNXM1107073) = Elymoclavine (MNXM5735)
Not balanced or not checked.
Compounds:
- 4-(3-methylbut-2-enyl)-L-tryptophan (MNXM1107073; chebi:58209), C16H20N2O2, charge 0, SMILES CC(C)=CCC1=C2C(C[C@H]([NH3+])C(=O)[O-])=CNC2=CC=C1
- Elymoclavine (MNXM5735; chebi:4777), C16H18N2O, charge 0, SMILES CN1CC(CO)=C[C@@H]2C3=CC=CC4=C3C(=CN4)C[C@H]21

The same reaction in each source database:
- KEGG R05088: Dimethylallyltryptophan <=> Elymoclavine
- ModelSEED rxn39482: Dimethylallyltryptophan = Elymoclavine
